Exploring the contribution of the mitochondrial disulfide relay system to Parkinson’s disease: the PINK1/CHCHD4 interplay
Exploring the contribution of the mitochondrial disulfide relay system to Parkinson’s disease: the PINK1/CHCHD4 interplay. Giuseppe Arena, et al. Neural Regen Res. 2021 Nov;16(11):2222-2224. PMC8354137, F1

The cross-talk between PINK1 and the CHCHD4-dependent import machinery.Left panel: healthy mitochondria. In polarized mitochondria (Δψm high), PINK1 is actively imported into the organelle through the TOM/TIM translocases (a). The positively charged N-terminal (N-ter) region of the full-length PINK1 is first cleaved by the mitochondrial matrix (MM) protease MPP (b), followed by a further processing operated by the inner mitochondrial membrane (IMM)-resident protease PARL (c). This generates an unstable shorter form of PINK1 (52 kDa) that is retrotranslocated to the cytosol (d) and finally degraded by the proteasome (e). During its transit in the intermembrane space (IMS) of healthy mitochondria, PINK1 was found to interact with the CHCHD4 oxidase, the core component of a redoxregulated import machinery that regulates the import and proper folding of cysteine motif-carrying protein substrates (Imai et al., 2019). The interplay between PINK1 and the AIF/CHCHD4 complex could be determinant in the physiological fine-tuning of mitochondrial homeostasis and function. Right panel: damaged mitochondria. Upon dissipation of the mitochondrial membrane potential (ΔΨm low), PINK1 import is impaired (a) and the full-length protein accumulates on the outer mitochondrial membrane (OMM, c) thus triggering the signal for Parkin recruitment (d) and mitophagy activation (e). The CHCHD4-dependent pathway was found to be required for PINK1 stabilization (b) and mitophagy execution, an effect likely mediated by the formation of disulfide bonds (S-S) that inhibit the proteolytic cleavage of PINK1 (Gao et al., 2020). PARL: PGAM5-associated rhomboid-like protease.

Candidate Homo sapiens genes, from OCR of the figure and alias matching: PINK1, PARL, HLA-DRB1, CHCHD4
